Liarozole fumarate (USAN)
KEGG drug D03781
Also called: Liazal (TN)

[Properties]
Formula: (C17H13ClN4)2. (C4H4O4)3
Exact mass: 964.1986
Mol weight: 965.74

[Efficacy]
Antipsoriatic

[Targets]
CYP19A1 (ARO)

[Pathways of the targets]
Steroid hormone biosynthesis (hsa00140)

[Class]
Antineoplastic
DG01596  Aromatase inhibitor

[Classification]
Drug groups > Antineoplastic > DG01596  Aromatase inhibitor > DG01293  Liarozole
Target-based classification of drugs > Enzymes > Oxidoreductases (EC1) > Cytochrome P450 > CYP19A1 (ARO)

[Comment]
Aromatase inhibitor
Chemical structure group: DG01293

[Cross-references]
CAS: 145858-52-2
PubChem: 17397870
LigandBox: D03781
NIKKAJI: J545.515D
